Neurofilament structure
KEGG network element N01853, Homo sapiens
Type: Reference

Definition:
NEFL,(PRPH,PRPH2,INA) == NEFM,NEFH

Steps:
Step 1: NEFL,(PRPH,PRPH2,INA) ((NEFL, (PRPH, PRPH2, INA))) forms a complex with NEFM,NEFH.

Genes:
NEFL; neurofilament light chain (GeneID 4747)
PRPH; peripherin (GeneID 5630)
PRPH2; peripherin 2 (GeneID 5961)
INA; internexin neuronal intermediate filament protein alpha (GeneID 9118)
NEFM; neurofilament medium chain (GeneID 4741)
NEFH; neurofilament heavy chain (GeneID 4744)

Network maps:
Cytoskeleton in neurons (nt06541)

References:
Zucchi E et al. Neurofilaments in motor neuron disorders: towards promising diagnostic and prognostic biomarkers. Mol Neurodegener 15:58 (2020) doi:10.1186/s13024-020-00406-3
